Reaction: 13-hydroperoxy-H4-neuroprostane = 13-hydroxy-D4-neuroprostane + H2O
Not balanced or not checked.
Compounds:
- 13-hydroperoxy-H4-neuroprostane (MNXM163645; biggM:CE6449), C22H31O6, charge -1, SMILES CC[C@H]1C2CC(OO2)[C@H]1C=C[C@H](C/C=C\C/C=C\C/C=C\CCC(=O)[O-])OO
- 13-hydroxy-D4-neuroprostane (MNXM165533; biggM:CE6463), C22H31O5, charge -1, SMILES CC[C@H]1C(=O)CC(O)[C@H]1/C=C/[C@@H](O)C/C=C\C/C=C\C/C=C\CCC(=O)[O-]
- H2O (WATER; mnx:WATER), H2O, charge 0, SMILES [H]O[H]

The same reaction in each source database:
- BiGG: H2O H2O + 13-hydroxy-D4-neuroprostane = 2 H+ + 13-hydroperoxy-H4-neuroprostane

Names: RE2875

Source identifiers: BiGG RE2875C
MetaNetX MNXR103750
